MNXR160157: reaction in the MetaNetX namespace

Reaction: Octadecenoyl-ACP + 8 CO2 + 15 NADP(+) + 8 acyl carrier protein = Acetyl-[pcp] + 8 carboxyacetyl-[acyl-carrier protein] + 15 NADPH
Not balanced or not checked.

The same reaction in each source database:
- BiGG OCTEACP: 8 Acyl carrier protein + 8 CO2 CO2 + 15 Nicotinamide adenine dinucleotide phosphate + Octadecenoyl-ACP = Acetyl-ACP + 8 Malonyl-[acyl-carrier protein] + 15 Nicotinamide adenine dinucleotide phosphate - reduced
